Organism: Homo sapiens
Source: HPA subcellular, main location

Members (60):
ACTA2, AFAP1, ARSJ, BRICD5, CDK18, CLK4, CNN1, CNN2, CNN3, CNNM4, DDC, DDX59, FAM167B, FAM216A, FGD4, FMN2, FNDC7, FRMD1, GSN, IMPA1, KLHL23, LAD1, LIMCH1, LMO7, LSM6, LUZP1, MAGEF1, MCMDC2, MPRIP, MYH10, MYLK, PALLD, PALMD, PARD6A, PDLIM1, PDLIM4, PDRG1, PHOSPHO1, PLAT, PRKRIP1, PSTK, RFLNB, RTN4RL1, SEPTIN1, SEPTIN10, SEPTIN2, SEPTIN7, SEPTIN9, SLC5A9, SPECC1L
STMND1, TEKT5, TMEM17, TPM1, TPM3, TPM4, WDR93, XIRP1, XKR6, ZNF846

Category: Actin filaments